Precorrin 3B (cpd03833) in ModelSEED biochemistry

formula C43H44N4O17, charge -6, mass 888.0; SMILES C[C@]1(O)c2[nH]c(c(CCC(=O)[O-])c2CC(=O)[O-])Cc2[nH]c(c(CC(=O)[O-])c2CCC(=O)[O-])/C=C2\[NH+]=C(/C=C3\N[C@]14OC(=O)C[C@@]4(C)[C@@H]3CCC(=O)[O-])[C@@](C)(CC(=O)[O-])[C@@H]2CCC(=O)[O-]; InChIKey KJHZYYJBHKAUHS-NXWQJPGNSA-H

Synonyms: precorrin-3B

KEGG C06406; MetaCyc CPD-643; ChEBI 77870; BiGG pre3b

Formed in:
- NADH + O2 + 2 H+ + Precorrin 3A <=> H2O + NAD + Precorrin 3B (rxn03532, EC 1.14.13.83)
- 0.5 O2 + H+ + Precorrin 3A <=> Precorrin 3B (rxn11545)
Consumed in:
- S-Adenosyl-L-methionine + Precorrin 3B <=> S-Adenosyl-homocysteine + 2 H+ + Precorrin 4 (rxn03513, EC 2.1.1.131)